Organism: Homo sapiens
Source: DIANA-TarBase

Experimentally supported targets (275):
AAK1, ADAT2, AFF4, AGGF1, AHI1, AHNAK, AHR, AIMP1, AK6, AKAP11, AKAP9, ALS2, ANKLE2, ANKRD13A, ANKRD49, ANP32B, ANXA7, APOLD1, ARID4A, ARMCX2, ARRDC4, ASH1L, ATF2, ATL2, ATL3,
ATP6V1E1, ATRX, AVL9, BAZ1A, BAZ2A, BECN1, BNC1, BOD1L1, BRWD1, C5orf22, CAP1, CAV1, CBX5, CCL7, CCND2, CCSAP, CDK4, CDV3, CELF2, CENPF, CHCHD1, CHD1, CHD9, CKAP4, CLSTN1,
CNTN1, COL5A2, CPEB2, CSTF2T, CXADR, CYP2R1, DCK, DDX17, DHX15, DLGAP5, DNAJB4, DNAJC3, DNMT3A, DRAM1, DSEL, DUSP1, DYRK2, DYRK3, EHF, EIF1, EIF2AK2, EIF4ENIF1, ELF1, EPAS1, ERCC1,
EXOSC2, FAM117B, FAM193A, FARSB, FBLN7, FBXO22, FGF2, FGF5, FNDC3A, FOXK1, FST, G3BP1, GALNT2, GCN1, GLRX3, GLS, GNAI3, GOLGB1, GREM1, GTF2A1, HACD2, HACD3, HECTD1, HERC4, HIPK1,
HLA-B, HNRNPH3, HSPA4, IARS1, IGBP1, IKBKB, IL18R1, INSR, IREB2, ISCU, ITPRID2, IVNS1ABP, JRK, KHDRBS1, KIF5B, KLHL20, KMT2C, KPNA2, LCOR, LMAN1, LMNB1, LOX, LPAR1, LSG1, LSS,
LYRM2, MACC1, MAP1B, MAP3K20, MAP4K4, MAPKAPK2, MBNL1, MCM4, MDM2, ME2, MFF, MKI67, MNT, MORF4L1, MOV10, MTMR10, NAA50, NCOA2, NFKB1, NFKB2, NGRN, NIPSNAP3A, NME2, NOTCH2, NPAT,
NR1D2, NTN4, NUCKS1, NUCLEOLIN, NUMA1, NUP214, OTUD6B, PDGFC, PDLIM5, PHF3, PIP4K2A, PLAG1, PM20D2, PMPCB, POGZ, POU2F2, PPP4R4, PRDM2, PRKAA1, PRKDC, PRPF40A, PRRX1, PRUNE2, PRXL2A, PSKH2,
PTGS2, PTPRG, PURB, QSER1, RAB11A, RAB23, RAB2A, RABGAP1, RALGPS2, RANBP2, RAPGEF2, RB1, RBBP6, RBM6, RCN1, RGS2, RIF1, RIOK2, RNF19A, RNF213, RNF217, RSF1, SACS, SAMD9, SBNO1,
SCRN3, SEC24A, SELENOW, SESTD1, SETD7, SETX, SF3B1, SF3B3, SGK1, SGMS2, SH3GL1, SKIC3, SLC26A6, SLX4IP, SMIM13, SON, SOWAHC, SP3, SPRYD4, SRSF4, STAU1, STK38L, STMN1, SYNJ2, SYT16,
TACC1, TAOK1, TCF25, TCTA, TET2, TGFBI, TGFBR1, THBS1, TIMM50, TLK2, TMEM167A, TMEM87A, TMF1, TMTC3, TNFSF10, TNPO2, TNRC6A, TOB1, TPM4, TRAPPC11, TRIM2, TRIP12, TRUB1, TSC22D3, TSPAN5,
TYMS, UBN2, UBR5, URB1, USP38, USP48, VKORC1L1, WAC, WDR36, WDR76, WSB2, XPO7, YWHAE, ZBED4, ZBTB38, ZBTB41, ZFTA, ZNF281, ZNF451, ZNF460, ZNF518B, ZNF644, ZNF714, ZSCAN23, ZSCAN29

microRNA: hsa-miR-30a-3p
